# peroxisomal fatty acid beta-oxidation multifunctional protein AIM1 (peroxisomal fatty acid beta-oxidation multifunctional protein A1M1, AIM1, UniProt Q9ZPI6)

Organism: Arabidopsis thaliana
EC: 4.2.1.17

## Function
Peroxisomal fatty acid beta-oxidation multifunctional protein is an enzyme in the peroxisome that catalyzes a reaction in the fatty acid beta-oxidation I pathway whereby a trans-2-enoyl-CoA into a (3S)-3-hydroxyacyl-CoA.

## Reactions catalysed
a trans-2-enoyl-CoA  + Water => (3S)-3-hydroxyacyl-CoA 
3-oxo-2-(cis-2'-pentenyl)-cyclopentane-1-(E-octa-2-enoyl)-CoA + Water => 3-oxo-2-(cis-2'-pentenyl)-cyclopentane-1-(3R-hydroxyoctanoyl)-CoA
3-oxo-2-(cis-2'-pentenyl)-cyclopentane-1-(3R-hydroxyoctanoyl)-CoA + NAD => 3-oxo-2-(cis-2'-pentenyl)-cyclopentane-1-(3-oxooctanoyl)-CoA + NADH + Hydrogen Ion
3-oxo-2-(cis-2'-pentenyl)-cyclopentane-1-(E-hexa-2-enoyl)-CoA + Water => 3-oxo-2-(cis-2'-pentenyl)-cyclopentane-1-(3R-hydroxyhexanoyl)-CoA
3-oxo-2-(cis-2'-pentenyl)-cyclopentane-1-(3R-hydroxyhexanoyl)-CoA + NAD => 3-oxo-2-(cis-2'-pentenyl)-cyclopentane-1-(3-oxohexanoyl)-CoA + NADH + Hydrogen Ion
3-oxo-2-(cis-2'-pentenyl)-cyclopentane-1-(E-buta-2-enoyl)-CoA + Water => 3-oxo-2-(cis-2'-pentenyl)-cyclopentane-1-(3R-hydroxybutanoyl)-CoA
3-oxo-2-(cis-2'-pentenyl)-cyclopentane-1-(3R-hydroxybutanoyl)-CoA + NAD => 3-oxo-2-(cis-2'-pentenyl)-cyclopentane-1-(3-oxobutanoyl)-CoA + NADH + Hydrogen Ion